Curated chemical-gene interactions, Comparative Toxicogenomics Database (part 4 of 5)
Organism: Mus musculus

- the compound inhibits the reaction [Bleomycin results in increased expression of TNF mRNA] (PMID 35716765)
- the compound inhibits the reaction [Bleomycin results in increased expression of TNF protein] (PMID 35716765)
- the compound inhibits the reaction [Cisplatin results in increased expression of TNF protein] (PMID 36178099)
- the compound inhibits the reaction [Cuprizone results in increased expression of TNF] (PMID 39586379)
- the compound inhibits the reaction [deoxynivalenol results in increased expression of TNF mRNA] (PMID 35817260)
- the compound inhibits the reaction [Dibutyl Phthalate results in increased expression of TNF protein] (PMID 31712109)
- the compound inhibits the reaction [Lipopolysaccharides results in increased expression of TNF mRNA] (PMID 19188055, 20712904)
- the compound inhibits the reaction [Lipopolysaccharides results in increased expression of TNF protein] (PMID 19188055, 28063877)
- the compound inhibits the reaction [Lipopolysaccharides results in increased secretion of TNF protein] (PMID 21782934, 38056805)
- the compound inhibits the reaction [Paraquat results in increased expression of TNF protein] (PMID 25461551)
- the compound inhibits the reaction [sodium arsenite affects the expression of TNF mRNA] (PMID 34272803)
- the compound inhibits the reaction [Tetradecanoylphorbol Acetate results in increased expression of TNF mRNA] (PMID 12086399)
- the compound inhibits the reaction [TNF protein results in increased abundance of Dinoprostone] (PMID 15489888)
- the compound inhibits the reaction [TNF protein results in increased secretion of Dinoprostone] (PMID 15489888)
- the compound inhibits the reaction [Trinitrobenzenesulfonic Acid results in increased expression of TNF mRNA] (PMID 18200517)
- the compound inhibits the reaction [Atrazine results in increased expression of TP53 mRNA] (PMID 38301994)
- the compound inhibits the reaction [Atrazine results in increased expression of TP53 protein] (PMID 38301994)
- the compound inhibits the reaction [Trinitrobenzenesulfonic Acid results in increased expression of TRIM15 mRNA] (PMID 18200517)
- [the compound co-treated with Quercetin] inhibits the reaction [Benzo(a)pyrene results in decreased acetylation of TRP53 protein] (PMID 28681665)
- [the compound co-treated with Quercetin] inhibits the reaction [Benzo(a)pyrene results in increased phosphorylation of TRP53 protein] (PMID 28681665)
- the compound inhibits the reaction [Benzo(a)pyrene results in decreased acetylation of TRP53 protein] (PMID 28681665)
- the compound inhibits the reaction [deoxynivalenol results in increased expression of TRP53 protein] (PMID 35817260)
- the compound inhibits the reaction [Aflatoxin B1 results in increased expression of TXNIP mRNA] (PMID 35063475)
- the compound inhibits the reaction [Trinitrobenzenesulfonic Acid results in increased expression of TYROBP mRNA] (PMID 18200517)
- the compound inhibits the reaction [Trinitrobenzenesulfonic Acid results in decreased expression of UGT2B5 mRNA] (PMID 18200517)
- the compound analog inhibits the reaction [Streptozocin results in increased expression of VCAM1 mRNA] (PMID 28700904)
- the compound inhibits the reaction [Trinitrobenzenesulfonic Acid results in increased expression of VCAN mRNA] (PMID 18200517)
- [the compound co-treated with Gemcitabine] results in decreased expression of VEGFA protein (PMID 17440100)
- the compound inhibits the reaction [Dietary Fats results in increased expression of VEGFA mRNA] (PMID 19297423)
- the compound inhibits the reaction [Tobacco Smoke Pollution results in increased expression of VIM mRNA] (PMID 26191140)
- the compound inhibits the reaction [Tobacco Smoke Pollution results in increased expression of VIM protein] (PMID 26191140)

Effects on cell and tissue processes:
- the compound inhibits the reaction [Thioacetamide results in increased activation of protein kinase B activity], in Liver (PMID 27363783)
- the compound analog inhibits the reaction [Dextran Sulfate results in increased acute inflammatory response], in Colon (PMID 36156276)
- the compound inhibits the reaction [[Cadmium Chloride results in increased abundance of Cadmium] which results in increased apoptotic chromosome condensation], in Cerebral Cortex, Neurons (PMID 32735850)
- the compound inhibits the reaction [[Cadmium Chloride results in increased abundance of Cadmium] which results in increased apoptotic chromosome condensation], in CA3 Region, Hippocampal, Pyramidal Cells (PMID 32735850)
- the compound inhibits the reaction [Acrylamide results in increased apoptotic process], in Leydig Cells, Cell Line (PMID 31081568)
- the compound results in increased apoptotic process, in NIH 3T3 Cells, Cell Line, Transformed (PMID 8844727)
- the compound results in increased apoptotic process, in Cell Line, Tumor (PMID 8844727)
- the compound results in increased apoptotic process, in Monocytes, Cell Line, Tumor (PMID 21793155)
- [Quercetin co-treated with the compound] inhibits the reaction [Benzo(a)pyrene results in increased apoptotic process], in Lung (PMID 28681665)
- [the compound co-treated with Niacin co-treated with ZM 241385] inhibits the reaction [[Rotenone affects ATP metabolic process] which results in decreased abundance of Adenosine Triphosphate], in Brain (PMID 31820278)
- the compound inhibits the reaction [[Rotenone affects ATP metabolic process] which results in decreased abundance of Adenosine Triphosphate], in Brain (PMID 31820278)
- the compound inhibits the reaction [LY 379268 results in decreased behavioral response to formalin induced pain] (PMID 25406541)
- the compound inhibits the reaction [[Cadmium Chloride results in increased abundance of Cadmium] which results in increased cell death], in CA3 Region, Hippocampal (PMID 32735850)
- the compound inhibits the reaction [[Cadmium Chloride results in increased abundance of Cadmium] which results in increased cell death], in Cerebral Cortex (PMID 32735850)
- the compound results in decreased cell population proliferation, in Embryonic Structures, Stem Cells (PMID 25822711)
- the compound inhibits the reaction [deoxynivalenol results in decreased cell redox homeostasis], in Jejunum (PMID 35817260)
- the compound inhibits the reaction [[deoxynivalenol results in decreased cell redox homeostasis] which results in decreased abundance of Antioxidants], in Jejunum (PMID 35817260)
- the compound results in increased cellular detoxification of hydrogen peroxide, in Embryo, Mammalian, Fibroblasts (PMID 22308036)
- NFE2L2 protein affects the reaction [the compound results in increased cellular detoxification of hydrogen peroxide], in Embryo, Mammalian, Fibroblasts (PMID 22308036)
- PSMB1 protein affects the reaction [the compound results in increased cellular detoxification of hydrogen peroxide], in Embryo, Mammalian, Fibroblasts (PMID 22308036)
- the compound inhibits the reaction [Acrylamide results in decreased cellular metabolic process], in Leydig Cells, Cell Line (PMID 31081568)
- [the compound co-treated with Niacin co-treated with ZM 241385] inhibits the reaction [Rotenone results in increased cellular response to DNA damage stimulus], in Brain (PMID 31820278)
- the compound inhibits the reaction [Rotenone results in increased cellular response to DNA damage stimulus], in Brain (PMID 31820278)
- the compound results in increased cellular response to DNA damage stimulus, in Monocytes, Cell Line, Tumor (PMID 21793155)
- the compound inhibits the reaction [Dietary Fats results in increased cholesterol biosynthetic process], in Blood (PMID 27208389)
- the compound inhibits the reaction [Dietary Fats results in increased cholesterol biosynthetic process], in Liver (PMID 27208389)
- the compound inhibits the reaction [[bisphenol A affects cholesterol metabolic process] which results in decreased abundance of Cholesterol, HDL], in Serum (PMID 37701206)
- the compound inhibits the reaction [[bisphenol A affects cholesterol metabolic process] which results in increased abundance of Cholesterol], in Liver (PMID 37701206)
- the compound inhibits the reaction [[bisphenol A affects cholesterol metabolic process] which results in increased abundance of Cholesterol, LDL], in Serum (PMID 37701206)
- the compound inhibits the reaction [[Cadmium Chloride results in increased abundance of Cadmium] which results in decreased cognition] (PMID 32735850)
- the compound inhibits the reaction [Bleomycin results in increased collagen fibril organization], in Lung (PMID 35716765)
- the compound inhibits the reaction [[[Ovalbumin co-treated with lipopolysaccharide, Escherichia coli O111 B4] results in increased collagen fibril organization] which results in increased abundance of Hydroxyproline], in Lung (PMID 34998855)
- [Dexamethasone co-treated with the compound] inhibits the reaction [[[Ovalbumin co-treated with lipopolysaccharide, Escherichia coli O111 B4] results in increased collagen fibril organization] which results in increased abundance of Hydroxyproline], in Lung (PMID 34998855)
- the compound inhibits the reaction [[[Ovalbumin co-treated with lipopolysaccharide, Escherichia coli O111 B4] affects creatine metabolic process] which results in increased abundance of Creatine], in Serum (PMID 34998855)
- [Dexamethasone co-treated with the compound] inhibits the reaction [[[Ovalbumin co-treated with lipopolysaccharide, Escherichia coli O111 B4] affects creatine metabolic process] which results in increased abundance of Creatine], in Serum (PMID 34998855)
- the compound analog inhibits the reaction [Streptozocin results in decreased creatinine metabolic process], in Blood (PMID 28700904)
- the compound analog inhibits the reaction [[Streptozocin results in decreased creatinine metabolic process] which results in increased abundance of Creatinine], in Blood (PMID 28700904)
- the compound inhibits the reaction [sodium arsenite results in decreased creatinine metabolic process], in Serum (PMID 34272803)
- the compound inhibits the reaction [[sodium arsenite results in decreased creatinine metabolic process] which results in increased abundance of Creatinine], in Serum (PMID 34272803)
- the compound inhibits the reaction [[Aflatoxin B1 affects detection of oxidative stress] which results in increased abundance of Malondialdehyde], in Liver (PMID 35063475)
- the compound inhibits the reaction [[Dibutyl Phthalate results in increased detection of oxidative stress] which results in increased abundance of Reactive Oxygen Species], in Kidney (PMID 33729022)
- the compound inhibits the reaction [[Firemaster BP-6 results in increased detection of oxidative stress] which results in decreased abundance of Glutathione], in Liver (PMID 39934342)
- the compound inhibits the reaction [[Firemaster BP-6 results in increased detection of oxidative stress] which results in increased abundance of Malondialdehyde], in Liver (PMID 39934342)
- the compound analog results in decreased DNA-methyltransferase activity, in Prostate, Cell Line, Tumor (PMID 29228771)
- the compound inhibits the reaction [[Aflatoxin B1 affects DNA modification] which results in increased abundance of aflatoxin B1-DNA adduct], in Liver (PMID 35063475)
- the compound inhibits the reaction [deoxynivalenol results in increased DNA modification], in Jejunum (PMID 35817260)
- the compound inhibits the reaction [[deoxynivalenol results in increased DNA modification] which results in increased abundance of 8-Hydroxy-2'-Deoxyguanosine], in Jejunum (PMID 35817260)
- [the compound co-treated with Niacin co-treated with ZM 241385] inhibits the reaction [[Rotenone affects dopamine metabolic process] which results in decreased abundance of Dopamine], in Brain (PMID 31820278)
- the compound inhibits the reaction [[Rotenone affects dopamine metabolic process] which results in decreased abundance of Dopamine], in Brain (PMID 31820278)
- the compound inhibits the reaction [deoxynivalenol results in decreased epithelial cell-cell adhesion], in Jejunum (PMID 35817260)
- the compound results in increased excretion, in Urine (PMID 23871787)
- the compound inhibits the reaction [Cisplatin affects feeding behavior] (PMID 36178099)
- the compound inhibits the reaction [Acetaminophen results in decreased glutathione biosynthetic process], in Liver (PMID 30423402)
- the compound inhibits the reaction [Cadmium Chloride results in decreased glutathione biosynthetic process], in Blood (PMID 24662163)
- the compound inhibits the reaction [[Dibutyl Phthalate affects glutathione biosynthetic process] which results in decreased abundance of Glutathione], in Spleen (PMID 31712109)
- the compound inhibits the reaction [[Rotenone affects glutathione biosynthetic process] which results in decreased abundance of Glutathione], in Cerebellum (PMID 31714633)
- the compound metabolite inhibits the reaction [Acetaminophen results in decreased glutathione biosynthetic process], in Liver (PMID 30423402)
- [the compound co-treated with Niacin co-treated with ZM 241385] inhibits the reaction [[Rotenone affects glutathione metabolic process] which results in decreased abundance of Glutathione], in Brain (PMID 31820278)
- the compound inhibits the reaction [[Aflatoxin B1 affects glutathione metabolic process] which results in decreased abundance of Glutathione], in Liver (PMID 35063475)
- the compound inhibits the reaction [[bis(2-ethylhexyl) 2,3,4,5-tetrabromophthalate affects glutathione metabolic process] which results in decreased abundance of Glutathione], in Hippocampus (PMID 34784780)
- the compound inhibits the reaction [[[Cadmium Chloride results in increased abundance of Cadmium] which affects glutathione metabolic process] which results in decreased abundance of Glutathione], in Hippocampus (PMID 32735850)
- the compound inhibits the reaction [[[Cadmium Chloride results in increased abundance of Cadmium] which affects glutathione metabolic process] which results in decreased abundance of Glutathione], in Serum (PMID 31876186)
- the compound inhibits the reaction [lead acetate affects glutathione metabolic process], in Blood (PMID 23292317)
- the compound inhibits the reaction [lead acetate affects glutathione metabolic process], in Kidney (PMID 23292317)
- the compound inhibits the reaction [lead acetate affects glutathione metabolic process], in Liver (PMID 23292317)
- the compound inhibits the reaction [[lead acetate affects glutathione metabolic process] which results in decreased abundance of Glutathione], in Liver (PMID 23292317)
- the compound inhibits the reaction [[lead acetate affects glutathione metabolic process] which results in decreased abundance of Glutathione], in Blood (PMID 23292317)
- the compound inhibits the reaction [[lead acetate affects glutathione metabolic process] which results in increased abundance of Glutathione Disulfide], in Kidney (PMID 23292317)
- the compound inhibits the reaction [[lead acetate affects glutathione metabolic process] which results in increased abundance of Glutathione Disulfide], in Liver (PMID 23292317)
- the compound inhibits the reaction [[Rotenone affects glutathione metabolic process] which results in decreased abundance of Glutathione], in Brain (PMID 31820278)
- [the compound co-treated with Aflatoxin B1] results in increased glutathione peroxidase activity, in Liver (PMID 35063475)
- the compound inhibits the reaction [Acrylamide results in decreased glutathione peroxidase activity], in Leydig Cells, Cell Line (PMID 31081568)
- the compound inhibits the reaction [[Cadmium Chloride results in increased abundance of Cadmium] which results in decreased glutathione peroxidase activity], in Blood (PMID 31876186)
- the compound inhibits the reaction [sodium arsenite results in decreased glutathione peroxidase activity], in 3T3 Cells (PMID 30934151)
- the compound results in increased glutathione peroxidase activity, in 3T3 Cells (PMID 30934151)
- the compound results in increased glutathione peroxidase activity, in Blood (PMID 31876186)
- sodium arsenite inhibits the reaction [the compound results in increased glutathione peroxidase activity], in 3T3 Cells (PMID 30934151)
- [the compound co-treated with Resveratrol] inhibits the reaction [Benzo(a)pyrene results in decreased glutathione transferase activity], in Lung (PMID 25632966)
- the compound inhibits the reaction [Aflatoxin B1 results in decreased glutathione transferase activity], in Liver (PMID 35063475)
- the compound inhibits the reaction [sodium arsenite results in decreased glutathione transferase activity], in 3T3 Cells (PMID 30934151)
- the compound results in increased glutathione transferase activity, in 3T3 Cells (PMID 30934151)
- sodium arsenite inhibits the reaction [the compound results in increased glutathione transferase activity], in 3T3 Cells (PMID 30934151)
- [the compound co-treated with piperine] promotes the reaction [Hemin results in increased heme catabolic process], in Microglia, Cell Line (PMID 23942037)
- [the compound co-treated with piperine] promotes the reaction [[Hemin results in increased heme catabolic process] which results in increased abundance of Bilirubin], in Microglia, Cell Line (PMID 23942037)
- [the compound co-treated with piperine] results in increased heme catabolic process, in Microglia, Cell Line (PMID 23942037)
- [[the compound co-treated with piperine] results in increased heme catabolic process] which results in increased abundance of Bilirubin, in Microglia, Cell Line (PMID 23942037)
- the compound inhibits the reaction [Bortezomib affects hemoglobin metabolic process], in Erythrocytes (PMID 25352650)
- the compound inhibits the reaction [Alcohols results in increased histone acetyltransferase activity], in Embryonic Structures, Heart (PMID 24857828)
- the compound inhibits the reaction [Fluorouracil results in increased histone acetyltransferase activity], in Colon (PMID 27194111)
- the compound results in decreased histone acetyltransferase activity, in Embryonic Structures, Heart (PMID 24857828)
- the compound results in decreased histone H3 acetylation, in Ganglia, Spinal (PMID 25406541)
- the compound results in decreased histone H3 acetylation, in Myocytes, Cardiac, Cells, Cultured (PMID 27237783)
- the compound inhibits the reaction [Alcohols results in increased histone H3-K14 acetylation], in Embryonic Structures, Heart (PMID 24857828)
- the compound results in decreased histone H3-K14 acetylation, in Embryonic Structures, Heart (PMID 24857828)
- the compound results in decreased histone H4 acetylation, in Ganglia, Spinal (PMID 25406541)
- the compound inhibits the reaction [sodium arsenite results in increased hydrogen peroxide biosynthetic process], in 3T3 Cells (PMID 30934151)
- the compound inhibits the reaction [[[Cadmium Chloride results in increased abundance of Cadmium] which results in increased hydrogen peroxide metabolic process] which results in increased abundance of Hydrogen Peroxide], in Serum (PMID 31876186)
- the compound analog results in decreased hypermethylation of CpG island, in Prostate, Cell Line, Tumor (PMID 26991801)
- [the compound analog results in decreased hypermethylation of CpG island] which results in decreased methylation of NFE2L2 promoter, in Prostate, Cell Line, Tumor (PMID 26991801)
- the compound analog results in increased hypomethylation of CpG island, in Prostate, Cell Line, Tumor (PMID 29228771)
- [the compound analog results in increased hypomethylation of CpG island] which results in decreased methylation of NFE2L2 promoter, in Prostate, Cell Line, Tumor (PMID 29228771)
- the compound inhibits the reaction [Bleomycin results in increased inflammatory response], in Lung (PMID 35716765)
- [Quercetin co-treated with the compound] inhibits the reaction [Benzo(a)pyrene results in increased inflammatory response], in Lung (PMID 28681665)
- the compound inhibits the reaction [deoxynivalenol results in decreased intestinal epithelial structure maintenance], in Jejunum (PMID 35817260)
- the compound inhibits the reaction [[deoxynivalenol results in decreased intestinal epithelial structure maintenance] which results in increased transepithelial transport], in Jejunum (PMID 35817260)
- the compound inhibits the reaction [[Firemaster BP-6 affects iron ion homeostasis] which results in increased abundance of Iron], in Liver (PMID 39934342)
- the compound inhibits the reaction [[Ovalbumin co-treated with lipopolysaccharide, Escherichia coli O111 B4] results in increased lactate dehydrogenase activity], in Serum (PMID 34998855)
- the compound inhibits the reaction [sodium arsenite results in increased lactate dehydrogenase activity], in 3T3 Cells, Extracellular Space (PMID 30934151)
- [Dexamethasone co-treated with the compound] inhibits the reaction [[Ovalbumin co-treated with lipopolysaccharide, Escherichia coli O111 B4] results in increased lactate dehydrogenase activity], in Serum (PMID 34998855)
- the compound inhibits the reaction [bisphenol A results in increased L-aspartate:2-oxoglutarate aminotransferase activity], in Serum (PMID 37701206)
- [Dexamethasone co-treated with the compound] inhibits the reaction [[Ovalbumin co-treated with lipopolysaccharide, Escherichia coli O111 B4] affects L-aspartate:2-oxoglutarate aminotransferase activity], in Serum (PMID 34998855)
- [the compound co-treated with Dexamethasone] inhibits the reaction [[Ovalbumin co-treated with lipopolysaccharide, Escherichia coli O111 B4] results in increased leukocyte migration involved in inflammatory response], in Lung (PMID 34998855)
- the compound inhibits the reaction [Firemaster BP-6 results in increased leukocyte migration involved in inflammatory response], in Liver (PMID 39934342)
- the compound inhibits the reaction [[Ovalbumin co-treated with lipopolysaccharide, Escherichia coli O111 B4] results in increased leukocyte migration involved in inflammatory response], in Lung (PMID 34998855)
- [Dexamethasone co-treated with the compound] inhibits the reaction [[Ovalbumin co-treated with lipopolysaccharide, Escherichia coli O111 B4] results in increased leukocyte migration involved in inflammatory response], in Lung (PMID 34998855)
- [the compound co-treated with Niacin co-treated with ZM 241385] inhibits the reaction [[Rotenone affects lipid catabolic process] which results in increased abundance of Malondialdehyde], in Brain (PMID 31820278)
- [the compound co-treated with Resveratrol] inhibits the reaction [Benzo(a)pyrene results in increased lipid catabolic process], in Lung (PMID 25632966)
- the compound inhibits the reaction [Acetaminophen results in increased lipid catabolic process], in Liver (PMID 30423402)
- the compound inhibits the reaction [[Acrylamide results in increased lipid catabolic process] which results in increased abundance of Malondialdehyde], in Leydig Cells, Cell Line (PMID 31081568)
- the compound inhibits the reaction [[[Cadmium Chloride results in increased abundance of Cadmium] which affects lipid catabolic process] which results in increased abundance of Malondialdehyde], in Hippocampus (PMID 32735850)
- the compound inhibits the reaction [Cadmium Chloride results in increased lipid catabolic process], in Plasma (PMID 24662163)
- the compound inhibits the reaction [[Rotenone affects lipid catabolic process] which results in increased abundance of Malondialdehyde], in Brain (PMID 31820278)
- the compound inhibits the reaction [[Rotenone affects lipid catabolic process] which results in increased abundance of Thiobarbituric Acid Reactive Substances], in Cerebellum (PMID 31714633)
- the compound inhibits the reaction [sodium arsenite results in increased lipid catabolic process], in 3T3 Cells (PMID 30934151)
- the compound metabolite inhibits the reaction [Acetaminophen results in increased lipid catabolic process], in Liver (PMID 30423402)
- the compound results in decreased lipid catabolic process, in 3T3 Cells (PMID 30934151)
- sodium arsenite inhibits the reaction [the compound results in decreased lipid catabolic process], in 3T3 Cells (PMID 30934151)
- the compound inhibits the reaction [Aflatoxin B1 results in increased lipid droplet formation], in Liver (PMID 35063475)
- the compound inhibits the reaction [bisphenol A results in increased lipid droplet formation], in Hepatocytes (PMID 37701206)
- the compound inhibits the reaction [butylbenzyl phthalate promotes the reaction [[INS protein co-treated with Dexamethasone co-treated with 1-Methyl-3-isobutylxanthine] results in increased lipid droplet formation]], in 3T3-L1 Cells (PMID 28595985)
- the compound inhibits the reaction [[INS protein co-treated with Dexamethasone co-treated with 1-Methyl-3-isobutylxanthine] results in increased lipid droplet formation], in 3T3-L1 Cells (PMID 28595985)
- the compound inhibits the reaction [[bis(2-ethylhexyl) 2,3,4,5-tetrabromophthalate results in increased lipid oxidation] which results in increased abundance of Malondialdehyde], in Hippocampus (PMID 34784780)
- the compound inhibits the reaction [[[Cadmium Chloride results in increased abundance of Cadmium] which results in increased lipid oxidation] which results in increased abundance of Malondialdehyde], in Serum (PMID 31876186)
- the compound inhibits the reaction [Cadmium Chloride results in increased lipid oxidation], in Testis (PMID 31650475)
- the compound inhibits the reaction [Cyclophosphamide results in increased lipid oxidation], in Testis (PMID 34715073)
- the compound inhibits the reaction [[Cyclophosphamide results in increased lipid oxidation] which results in increased abundance of Malondialdehyde], in Testis (PMID 34715073)
- the compound inhibits the reaction [deoxynivalenol results in increased lipid oxidation], in Jejunum (PMID 35817260)
- the compound inhibits the reaction [[deoxynivalenol results in increased lipid oxidation] which results in increased abundance of Malondialdehyde], in Jejunum (PMID 35817260)
- the compound inhibits the reaction [lead acetate results in increased lipid oxidation], in Brain (PMID 23292317)
- the compound inhibits the reaction [lead acetate results in increased lipid oxidation], in Kidney (PMID 23292317)
- the compound inhibits the reaction [lead acetate results in increased lipid oxidation], in Liver (PMID 23292317)
- the compound inhibits the reaction [Paraquat results in increased lipid oxidation], in Lung (PMID 25461551)
- the compound inhibits the reaction [[Paraquat results in increased lipid oxidation] which results in increased abundance of Malondialdehyde], in Lung (PMID 25461551)

Compound: Curcumin (MeSH D003474)
